Menadiol (cpd04395) in ModelSEED biochemistry

formula C11H10O2, charge 0, mass 174.0; SMILES Cc1cc(O)c2ccccc2c1O; InChIKey ZJTLZYDQJHKRMQ-UHFFFAOYSA-N

Synonyms: 2-Methyl-1,4-naphthohydroquinone; 2-Methyl-1,4-naphthoquinol; 2-Methylhydronaphthoquinone; 2-Methylnaphthalene-1,4-diol; 2-methyl-1,4-naphthohydroquinone; 2-methylhydronaphthoquinone; 2-methylnaphthalene-1,4-diol; Dihydrovitamin K3

KEGG C07126; MetaCyc MENADIOL; ChEBI 6746

Formed in:
- NADH + H+ + Menadione <=> NAD + Menadiol (rxn20262, EC 1.6.99.5)
- NADPH + H+ + Menadione <=> NADP + Menadiol (rxn55476)
Consumed in:
- 2 O2 + Menadiol <=> 2 H+ + 2 O2- + Menadione (rxn26051)
- O2 + 2 Menadiol => 2 H2O + 2 Menadione (rxn41510)
- Geranylgeranyl diphosphate + Menadiol => PPi + MKH2-4 (rxn46302, EC 2.5.1.M22)
- H2O2 + Menadiol => 2 H2O + Menadione (rxn47089)